BAY u9773
Cavia porcellus, Comparative Toxicogenomics Database, MeSH C071435

Interactions in context:
- BAY u9773 binds to and results in decreased activity of CYSLTR1 protein (PMID 18651869)
- BAY u9773 binds to and results in increased activity of CYSLTR1 protein (PMID 9797038)
- BAY u9773 inhibits the reaction [CYSLTR1 protein results in increased susceptibility to Leukotriene D4] (PMID 9797038)
- BAY u9773 inhibits the reaction [Leukotriene D4 binds to and results in increased activity of CYSLTR1 protein] (PMID 18651869)
- CYSLTR1 protein results in increased susceptibility to BAY u9773 (PMID 9797038)
- ICI 198615 inhibits the reaction [CYSLTR1 protein results in increased susceptibility to BAY u9773] (PMID 9797038)
- BAY u9773 binds to and results in decreased activity of CYSLTR2 protein (PMID 18651869)
